Relations of Homo sapiens SNIP1 in Comparative Toxicogenomics Database, through Pathway Commons
Gene-to-gene relations here were derived automatically, often by joining two papers through a shared chemical. They need not mean that one gene acts on the other.

SNIP1 has its expression controlled by INS [PMID 28628672]; PPARA [PMID 19710929].
SNIP1 is affected by (-)-epigallocatechin 3-gallate [PMID 22079256]; 2-palmitoylglycerol [PMID 37199045]; 3-isobutyl-1-methyl-7H-xanthine [PMID 28628672]; Arsenic [PMID 25304211]; CGP 52608 [PMID 28238834]; Copper [PMID 24690739]; FR900359 [PMID 37730182]; N(alpha)-methyl-L-tryptophan [PMID 31054353]; Silver [PMID 26014281]; Zinc deficiency [PMID 18593933]; acrylamide [PMID 32763439]; aristolochic acid A [PMID 33212167]; atrazine [PMID 22378314]; benzo[a]pyrene [PMID 27901495]; bisphenol A [PMID 28628672]; caffeine [PMID 35688186]; cobalt dichloride [PMID 19320972]; copper(II) oxide [PMID 22077320]; copper(II) sulfate [PMID 19549813]; coumarin [PMID 35688186]; dexamethasone [PMID 28628672]; disulfiram [PMID 24690739]; doxorubicin [PMID 29803840]; hydroquinone O-beta-D-glucopyranoside [PMID 17103032]; indometacin [PMID 28628672].
SNIP1 is affected by isobutanol [PMID 29432896]; methyl methanesulfonate [PMID 23649840]; methylisothiazolinone [PMID 31629900]; ozone [PMID 35430440]; pirinixic acid [PMID 19710929]; potassium chromate [PMID 22079256]; sodium arsenite [PMID 29319823]; urethane [PMID 28818685]; valproic acid [PMID 26272509]; zebularine [PMID 19194470].
SNIP1 is in a complex with RORA.